Subunit: FABP4
Organism: Homo sapiens

Complexes listed under this subunit:
- FABP4 x2 [PDB; PDB:7fza, PDB:7fzv, PDB:7fyj]